Regulon: CcpB regulon
Species: Lactococcus lactis subsp. lactis Il1403
Database: RegPrecise 3
Biological process: Sugar utilization
Regulator family: LacI
Regulator locus tag: L0225
Regulog: CcpB - Streptococcaceae
Regulator type: Transcription factor
Regulation mode: repressor
Size: 2 genes in 1 operons
Method: comparative genomics reconstruction; positions are relative to the first gene's start codon

Regulated operons:
- ywbB-ccpB. Site: ATGGAACGCGTTCCAT at -56 (score 6.6). Genes: ywbB (L197055): Predicted sugar phosphate hydrolase, HAD superfamily; ccpB (L0225): Sugar utilization transcriptional regulator CcpB, LacI family.
